MNXR148706: S-adenosyl-L-methionine:1,4-alpha-D-glucan 6-O-methyltransferase

Reaction: S-adenosyl-L-homocysteine (MNXM1102167) + H(+) (MNXM1) + Oligosaccharide containing 6-methyl-D-glucose units (MNXM740073) = S-adenosyl-L-methionine (MNXM1363767) + 1,4-alpha-D-Glucooligosaccharide (MNXM741494)
Mass and charge balanced.
EC numbers: 2.1.1.18 (polysaccharide O-methyltransferase)

The same reaction in each source database:
- KEGG R04396 (S-adenosyl-L-methionine:1,4-alpha-D-glucan 6-O-methyltransferase): S-Adenosyl-L-methionine + 1,4-alpha-D-Glucooligosaccharide <=> S-Adenosyl-L-homocysteine + Oligosaccharide containing 6-methyl-D-glucose units
